MNXR144831: 1,6-beta-glucan synthase

Reaction: UDP (MNXM1102128) + beta-D-Glcp-(1->6)-beta-D-Glcp-(1->6)-beta-D-Glcp (MNXM728246) = UDP-alpha-D-glucose (MNXM1364019)
Not balanced or not checked.

The same reaction in each source database:
- ModelSEED rxn13184 (1,6-beta-glucan synthase; 16GS): UDP-glucose = UDP + H+ + 1,6-beta-D-Glucan
